A lipid-related gene of Homo sapiens (LIPID MAPS Proteome Database).

EC Number: 6.2.1.4
Summary: This gene encodes a GTP-specific beta subunit of succinyl-CoA synthetase. Succinyl-CoA synthetase catalyzes the reversible reaction involving the formation of succinyl-CoA and succinate. Alternate splicing results in multiple transcript variants. Pseudogenes of this gene are found on chromosomes 5 and 12. [provided by RefSeq, Apr 2010]
Catalytic Activity: GTP + succinate + CoA = GDP + phosphate + succinyl-CoA.
Function: Catalyzes the GTP-dependent ligation of succinate and CoA to form succinyl-CoA.
Pathway: Carbohydrate metabolism; tricarboxylic acid cycle.
Similarity: Belongs to the succinate/malate CoA ligase beta subunit family.
Similarity: Contains 1 ATP-grasp domain.
Subcellular Location: Mitochondrion.
Subunit: Heterodimer of an alpha and a beta subunit.
Tissue Specificity: Mainly expressed in liver, kidney, heart, spleen and skeletal muscle. Also found in intestine and colon, and in low amounts in lung, brain, prostate, testis and ovary.
KEGG pathways: Carbon metabolism; Citrate cycle (TCA cycle)
GO function: ATP binding (IEA); GDP binding (IEA); GTP binding (IEA); succinate-CoA ligase (GDP-forming) activity (NAS)
GO process: cellular metabolic process (TAS); small molecule metabolic process (TAS); succinate metabolic process (IEA); succinyl-CoA metabolic process (NAS); tricarboxylic acid cycle (TAS)
GO component: mitochondrial matrix (TAS); mitochondrion (IDA); plasma membrane (IDA); succinate-CoA ligase complex (GDP-forming) (IEA)
Domains: ATP-citrate lyase/succinyl-CoA ligase; ATP-grasp fold, subdomain 1; ATP-grasp fold, subdomain 2; ATP-grasp fold, succinyl-CoA synthetase-type; Succinyl-CoA synthetase, beta subunit; Succinyl-CoA synthetase, beta subunit, conserved site; Succinyl-CoA synthetase-like

This is SUCLG2, succinate-CoA ligase, GDP-forming, beta subunit (Homo sapiens).